A lipid-related gene of Homo sapiens (LIPID MAPS Proteome Database).

Summary: The gene is a member of the inositol-polyphosphate 5-phosphatase family. The encoded protein interacts with the ras-related C3 botulinum toxin substrate 1, which causes translocation of the encoded protein to the plasma membrane where it inhibits clathrin-mediated endocytosis. Alternative splicing results in multiple transcript variants. [provided by RefSeq, May 2010]
BioCyc pathways: 1D-myo-inositol hexakisphosphate biosynthesis II (mammalian); D-myo-inositol (1,3,4)-trisphosphate biosynthesis; D-myo-inositol (1,4,5)-trisphosphate degradation
Reactome pathways: Synthesis of PIPs at the plasma membrane
GO function: phosphoric ester hydrolase activity (IEA)
Domains: SAC domain

The entry described above is SYNJ2, synaptojanin 2 (Homo sapiens).